T 0901317
KEGG compound C15630
Also called: T0901317

## Properties
  Formula: C17H12F9NO3S
  Exact mass: 481.0394
  Mol weight: 481.33

## Cross-references
  CAS: 293754-55-9
  PubChem: 17396620
  ChEBI: 39976
  PDB-CCD: 444[PDBj]
  NIKKAJI: J1.503.100J
